MNXR205240: reaction in the MetaNetX namespace

Reaction: NADH (MNXM10) + acetyl-CoA (MNXM1104266) + diphosphate (MNXM11) + 7,8-Epoxy-(4Z,10Z)-Hexadecadienoic Acid (MNXM1560326) + 3 H(+) (MNXM1) + AMP (MNXM728294) + H2O2 (MNXM732620) = ATP (MNXM3) + gamma-9(10)-EpODE (MNXM54285) + CoA (MNXM727276) + O2 (MNXM735438) + NAD(+) (MNXM8) + 2 H2O (WATER)
Mass and charge balanced.
Compounds:
- NADH (MNXM10; chebi:57945), C21H27N7O14P2, charge -2, SMILES NC(=O)C1=CN([C@@H]2O[C@H](COP(=O)([O-])OP(=O)([O-])OC[C@H]3O[C@@H](N4C=NC5=C4N=CN=C5N)[C@H](O)[C@@H]3O)[C@@H](O)[C@H]2O)C=CC1
- acetyl-CoA (MNXM1104266; chebi:57288), C23H34N7O17P3S, charge -4, SMILES CC(=O)SCCNC(=O)CCNC(=O)[C@H](O)C(C)(C)COP(=O)([O-])OP(=O)([O-])OC[C@H]1O[C@@H](N2C=NC3=C2N=CN=C3N)[C@H](O)[C@@H]1OP(=O)([O-])[O-]
- diphosphate (MNXM11; chebi:33019), HO7P2, charge -3, SMILES [H]OP(=O)([O-])OP(=O)([O-])[O-]
- 7,8-Epoxy-(4Z,10Z)-Hexadecadienoic Acid (MNXM1560326; vmhM:CE2726), C16H25O3, charge -1, SMILES CCCCC/C=C\CC1OC1C/C=C\CCC(=O)[O-]
- H(+) (MNXM1; mnx:PROTON), H, charge 1, SMILES [H+]
- AMP (MNXM728294; chebi:456215), C10H12N5O7P, charge -2, SMILES NC1=NC=NC2=C1N=CN2[C@@H]1O[C@H](COP(=O)([O-])[O-])[C@@H](O)[C@H]1O
- H2O2 (MNXM732620; chebi:16240), H2O2, charge 0, SMILES [H]OO[H]
- ATP (MNXM3; chebi:30616), C10H12N5O13P3, charge -4, SMILES NC1=NC=NC2=C1N=CN2[C@@H]1O[C@H](COP(=O)([O-])OP(=O)([O-])OP(=O)([O-])[O-])[C@@H](O)[C@H]1O
- gamma-9(10)-EpODE (MNXM54285; chebi:165766), C18H30O3, charge 0, SMILES CCCCC/C=C\CC1OC1C/C=C\CCCCC(=O)O
- CoA (MNXM727276; chebi:57287), C21H32N7O16P3S, charge -4, SMILES CC(C)(COP(=O)([O-])OP(=O)([O-])OC[C@H]1O[C@@H](N2C=NC3=C2N=CN=C3N)[C@H](O)[C@@H]1OP(=O)([O-])[O-])[C@@H](O)C(=O)NCCC(=O)NCCS
- O2 (MNXM735438; chebi:15379), O2, charge 0, SMILES O=O
- NAD(+) (MNXM8; chebi:57540), C21H26N7O14P2, charge -1, SMILES NC(=O)C1=CC=C[N+]([C@@H]2O[C@H](COP(=O)([O-])OP(=O)([O-])OC[C@H]3O[C@@H](N4C=NC5=C4N=CN=C5N)[C@H](O)[C@@H]3O)[C@@H](O)[C@H]2O)=C1
- H2O (WATER; mnx:WATER), H2O, charge 0, SMILES [H]O[H]

The same reaction in each source database:
- VMH HMR_1066: 2 Water + O2 + ATP + Nicotinamide adenine dinucleotide + Coenzyme A + 9,10-Epoxy-12Z-Octadecenoic Acid => Hydrogen peroxide + 5 h + Nicotinamide adenine dinucleotide - reduced + Acetyl-CoA + AMP + Diphosphate + 7,8-Epoxy-(4Z,10Z)-Hexadecadienoic Acid
